Pathway: CDP-diacylglycerol biosynthesis
Organism: Saccharomyces cerevisiae (strain ATCC 204508 / S288c) (Baker's yeast)

Class: Phospholipid metabolism

Sub-pathway: CDP-diacylglycerol from sn-glycerol 3-phosphate
Step 1 of 3: Glycerol-3-phosphate O-acyltransferase 2, gene GPT2 (YKR067W), UniProt P36148, EC 2.3.1.15, 2.3.1.42
  sn-glycerol 3-phosphate + an acyl-CoA = a 1-acyl-sn-glycero-3-phosphate + CoA [RHEA:15325] PMID:11544256
  dihydroxyacetone phosphate + an acyl-CoA = a 1-acylglycerone 3-phosphate + CoA [RHEA:17657] PMID:11544256
  sn-glycerol 3-phosphate + hexadecanoyl-CoA => 1-hexadecanoyl-sn-glycero-3-phosphate + CoA [RHEA:35723] PMID:11544256
  (9Z)-hexadecenoyl-CoA + sn-glycerol 3-phosphate => 1-(9Z-hexadecenoyl)-sn-glycero-3-phosphate + CoA [RHEA:44188] PMID:11544256
  sn-glycerol 3-phosphate + octadecanoyl-CoA => 1-octadecanoyl-sn-glycero-3-phosphate + CoA [RHEA:37195] PMID:11544256
  sn-glycerol 3-phosphate + (9Z)-octadecenoyl-CoA => 1-(9Z-octadecenoyl)-sn-glycero-3-phosphate + CoA [RHEA:37199] PMID:11544256
  Location: Lipid droplet. Endoplasmic reticulum membrane; Multi-pass membrane protein
  Function: Dual substrate-specific glycerol-3-phosphate/dihydroxyacetone phosphate sn-1 acyltransferase, catalyzing the first and committed reaction in the de novo synthesis of glycerophospholipids and triacylglycerols (TAGs). Can use both Gly-3-P and dihydroxyacetone phosphate with similar efficiencies and has a broad fatty acyl-CoA specificity profile. Transfers a fatty acid from fatty acyl-CoA to the sn-1 position of glycerol-3-phosphate to produce lysophosphatidic acid (LysoPA). These lipids not only are precursors of glycerolipids, but also are dynamic components of signal transduction systems that control cell physiology.
Step 1 of 3: Glycerol-3-phosphate O-acyltransferase 1, gene SCT1 (YBL011W), UniProt P32784, EC 2.3.1.15, 2.3.1.42
  sn-glycerol 3-phosphate + an acyl-CoA = a 1-acyl-sn-glycero-3-phosphate + CoA [RHEA:15325] PMID:11544256
  dihydroxyacetone phosphate + an acyl-CoA = a 1-acylglycerone 3-phosphate + CoA [RHEA:17657] PMID:11544256
  sn-glycerol 3-phosphate + hexadecanoyl-CoA => 1-hexadecanoyl-sn-glycero-3-phosphate + CoA [RHEA:35723] PMID:11544256
  (9Z)-hexadecenoyl-CoA + sn-glycerol 3-phosphate => 1-(9Z-hexadecenoyl)-sn-glycero-3-phosphate + CoA [RHEA:44188] PMID:11544256
  sn-glycerol 3-phosphate + octadecanoyl-CoA => 1-octadecanoyl-sn-glycero-3-phosphate + CoA [RHEA:37195] PMID:11544256
  sn-glycerol 3-phosphate + (9Z)-octadecenoyl-CoA => 1-(9Z-octadecenoyl)-sn-glycero-3-phosphate + CoA [RHEA:37199] PMID:11544256
  Location: Endoplasmic reticulum membrane; Multi-pass membrane protein
  Evidence for the pathway: curator inference
Step 2 of 3: 1-acyl-sn-glycerol-3-phosphate acyltransferase, gene SLC1 (YDL052C), UniProt P33333, EC 2.3.1.23, 2.3.1.51, 2.3.1.n7
  a 1-acyl-sn-glycero-3-phosphate + an acyl-CoA <=> a 1,2-diacyl-sn-glycero-3-phosphate + CoA [RHEA:19709] PMID:18154737, PMID:26643989, PMID:9401016
  a 1-acyl-sn-glycero-3-phosphocholine + an acyl-CoA => a 1,2-diacyl-sn-glycero-3-phosphocholine + CoA [RHEA:12937] PMID:26643989
  a 1-acyl-sn-glycero-3-phosphoethanolamine + an acyl-CoA <=> a 1,2-diacyl-sn-glycero-3-phosphoethanolamine + CoA [RHEA:32995] PMID:26643989
  1-hexadecanoyl-sn-glycero-3-phosphate + (9Z)-octadecenoyl-CoA => 1-hexadecanoyl-2-(9Z-octadecenoyl)-sn-glycero-3-phosphate + CoA [RHEA:33187] PMID:17675291
  1-octadecanoyl-sn-glycero-3-phosphate + (9Z)-octadecenoyl-CoA => 1-octadecanoyl-2-(9Z-octadecenoyl)-sn-glycero-3-phosphate + CoA [RHEA:37163] PMID:17675291
  1-(9Z-octadecenoyl)-sn-glycero-3-phospho-L-serine + (9Z)-octadecenoyl-CoA => 1,2-di-(9Z)-octadecenoyl-sn-glycero-3-phospho-L-serine + CoA [RHEA:37407] PMID:17675291
  a 1-acyl-sn-glycero-3-phospho-(1D-myo-inositol) + (9Z)-octadecenoyl-CoA => a 1-acyl-2-(9Z-octadecenoyl)-sn-glycero-3-phospho-(1D-myo-inositol) + CoA [RHEA:37623] PMID:17675291
  1-heptadecanoyl-sn-glycero-3-phosphate + (9Z)-octadecenoyl-CoA => 1-heptadecanoyl-2-(9Z)-octadecenoyl-sn-glycero-3-phosphate + CoA [RHEA:37151] PMID:20694142
  1-heptadecanoyl-sn-glycero-3-phosphate + dodecanoyl-CoA => 1-heptadecanoyl-2-dodecanoyl-sn-glycero-3-phosphate + CoA [RHEA:44384] PMID:20694142
  1-heptadecanoyl-sn-glycero-3-phosphate + tetradecanoyl-CoA => 1-heptadecanoyl-2-tetradecanoyl-sn-glycero-3-phosphate + CoA [RHEA:44388] PMID:20694142
  Location: Lipid droplet
  Function: Acyltransferase that catalyzes the sn-2-specific, acyl-CoA-dependent acylation of lysophosphatidic acid (LPA) to phosphatidic acid (PA) in lipid particles (PubMed:9401016). Together with ALE1, plays a central role in PA biosynthesis. PA is the intermediate, from which all glycerophospholipids are synthesized (PubMed:17890783). Can also acylate lysophosphoinositol (LPI) and lysophosphoserine (LPS) (PubMed:17675291). The fatty acyl substrates include 18:1-acyl-CoA, 14:0-acyl-CoA, 12:0-acyl-CoA and 10:0-acyl-CoA (PubMed:20694142).
Step 3 of 3: Phosphatidate cytidylyltransferase, gene CDS1 (YBR029C), UniProt P38221, EC 2.7.7.41
  a 1,2-diacyl-sn-glycero-3-phosphate + CTP + H(+) = a CDP-1,2-diacyl-sn-glycerol + diphosphate [RHEA:16229] PMID:2822695
  Cofactors: Mg(2+)
  Location: Endoplasmic reticulum membrane; Multi-pass membrane protein. Cytoplasmic vesicle, secretory vesicle
  Function: Supplies CDP-diacylglycerol, which may play an important role as both a precursor to phosphoinositide biosynthesis in the plasma membrane and as a negative effector of phosphatidylinositol 4-kinase activity, thereby exerting an effect on cell proliferation via a lipid-dependent signal transduction cascade.
Step 3 of 3: Phosphatidate cytidylyltransferase, mitochondrial, gene TAM41 (YGR046W), UniProt P53230, EC 2.7.7.41
  a 1,2-diacyl-sn-glycero-3-phosphate + CTP + H(+) => a CDP-1,2-diacyl-sn-glycerol + diphosphate [RHEA:16229] PMID:23623749
  Cofactors: Mg(2+), Co(2+), Cu(2+)
  Location: Mitochondrion inner membrane; Peripheral membrane protein; Matrix side
  Evidence for the pathway: experimental (PMID:19114592, PMID:20485265)
